The Chemogenetic Ion Channel (CIC) Family (TC 1.D.330)

Transporter Classification Database family. Class 1: Channels/Pores; subclass 1.D: Non-Ribosomally Synthesized Channels.

The Chemogenetic Ion Channel (CIC) Family

CICs have several important properties as follows:

1. Chemogenetic ion channels are engineered proteins that allow precise control of neuronal activity. 2. They respond to specific small molecules, enabling targeted activation or inhibition of neurons. 3. These channels can be used to study neural circuits and behavior in live organisms. 4. Common examples include DREADDs (Designer Receptors Exclusively Activated by Designer Drugs). 5. They offer advantages over traditional methods like optogenetics, including less invasive control. 6. Applications span neuroscience research, potential therapeutic strategies, and understanding disease mechanisms.